Glycocholic Acid (part 11 of 11)
Homo sapiens, Comparative Toxicogenomics Database, MeSH D006000

- [Glycochenodeoxycholic Acid co-treated with Deoxycholic Acid co-treated with Chenodeoxycholic Acid co-treated with Glycodeoxycholic Acid co-treated with Glycocholic Acid co-treated with Cyclosporine] results in decreased expression of TJP2 mRNA (PMID 33819548)
- [Glycochenodeoxycholic Acid co-treated with Deoxycholic Acid co-treated with Chenodeoxycholic Acid co-treated with Glycodeoxycholic Acid co-treated with Glycocholic Acid co-treated with nefazodone] results in decreased expression of TJP2 mRNA (PMID 33819548)
- [Glycochenodeoxycholic Acid co-treated with Deoxycholic Acid co-treated with Chenodeoxycholic Acid co-treated with Glycodeoxycholic Acid co-treated with Glycocholic Acid co-treated with 6-hydroxy-5-((p- sulfophenyl)azo)-2-naphthalenesulfonic acid disodium salt] results in increased expression of TLR3 mRNA (PMID 33819548)
- [Glycochenodeoxycholic Acid co-treated with Deoxycholic Acid co-treated with Chenodeoxycholic Acid co-treated with Glycodeoxycholic Acid co-treated with Glycocholic Acid co-treated with Acetaminophen] results in increased expression of TLR3 mRNA (PMID 33819548)
- [Glycochenodeoxycholic Acid co-treated with Deoxycholic Acid co-treated with Chenodeoxycholic Acid co-treated with Glycodeoxycholic Acid co-treated with Glycocholic Acid co-treated with Tartrazine] results in increased expression of TLR3 mRNA (PMID 33819548)
- [Glycochenodeoxycholic Acid co-treated with Deoxycholic Acid co-treated with Chenodeoxycholic Acid co-treated with Glycodeoxycholic Acid co-treated with Glycocholic Acid co-treated with Triclosan] results in increased expression of TLR3 mRNA (PMID 33819548)
- [Glycochenodeoxycholic Acid co-treated with Deoxycholic Acid co-treated with Chenodeoxycholic Acid co-treated with Glycodeoxycholic Acid co-treated with Glycocholic Acid co-treated with Acetaminophen] results in decreased expression of TLR4 mRNA (PMID 33819548)
- [Glycochenodeoxycholic Acid co-treated with Deoxycholic Acid co-treated with Chenodeoxycholic Acid co-treated with Glycodeoxycholic Acid co-treated with Glycocholic Acid co-treated with Atazanavir Sulfate] results in increased expression of TLR4 mRNA (PMID 33819548)
- [Glycochenodeoxycholic Acid co-treated with Deoxycholic Acid co-treated with Chenodeoxycholic Acid co-treated with Glycodeoxycholic Acid co-treated with Glycocholic Acid co-treated with Cyclosporine] results in increased expression of TLR4 mRNA (PMID 33819548)
- [Glycochenodeoxycholic Acid co-treated with Deoxycholic Acid co-treated with Chenodeoxycholic Acid co-treated with Glycodeoxycholic Acid co-treated with Glycocholic Acid co-treated with nefazodone] results in increased expression of TLR4 mRNA (PMID 33819548)
- [Glycochenodeoxycholic Acid co-treated with Deoxycholic Acid co-treated with Chenodeoxycholic Acid co-treated with Glycodeoxycholic Acid co-treated with Glycocholic Acid co-treated with Tartrazine] results in increased expression of TLR4 mRNA (PMID 33819548)
- [Acetaminophen co-treated with Glycochenodeoxycholic Acid co-treated with Deoxycholic Acid co-treated with Chenodeoxycholic Acid co-treated with Glycodeoxycholic Acid co-treated with Glycocholic Acid] results in decreased expression of TM4SF4 mRNA (PMID 34589561)
- [Tartrazine co-treated with Glycochenodeoxycholic Acid co-treated with Deoxycholic Acid co-treated with Chenodeoxycholic Acid co-treated with Glycodeoxycholic Acid co-treated with Glycocholic Acid] results in increased expression of TMEM171 mRNA (PMID 34589561)
- [Tartrazine co-treated with Glycochenodeoxycholic Acid co-treated with Deoxycholic Acid co-treated with Chenodeoxycholic Acid co-treated with Glycodeoxycholic Acid co-treated with Glycocholic Acid] results in increased expression of TNC mRNA (PMID 34589561)
- [Tartrazine co-treated with Glycochenodeoxycholic Acid co-treated with Deoxycholic Acid co-treated with Chenodeoxycholic Acid co-treated with Glycodeoxycholic Acid co-treated with Glycocholic Acid] results in increased expression of TNFAIP6 mRNA (PMID 34589561)
- [Glycochenodeoxycholic Acid co-treated with Deoxycholic Acid co-treated with Chenodeoxycholic Acid co-treated with Glycodeoxycholic Acid co-treated with Glycocholic Acid co-treated with Atazanavir Sulfate] results in increased expression of TNFRSF10A mRNA (PMID 33819548)
- [Glycochenodeoxycholic Acid co-treated with Deoxycholic Acid co-treated with Chenodeoxycholic Acid co-treated with Glycodeoxycholic Acid co-treated with Glycocholic Acid co-treated with Cyclosporine] results in increased expression of TNFRSF10A mRNA (PMID 33819548)
- [Glycochenodeoxycholic Acid co-treated with Deoxycholic Acid co-treated with Chenodeoxycholic Acid co-treated with Glycodeoxycholic Acid co-treated with Glycocholic Acid co-treated with nefazodone] results in increased expression of TNFRSF10A mRNA (PMID 33819548)
- [Glycochenodeoxycholic Acid co-treated with Deoxycholic Acid co-treated with Chenodeoxycholic Acid co-treated with Glycodeoxycholic Acid co-treated with Glycocholic Acid co-treated with 6-hydroxy-5-((p- sulfophenyl)azo)-2-naphthalenesulfonic acid disodium salt] results in increased expression of TNFRSF9 mRNA (PMID 33819548)
- [Glycochenodeoxycholic Acid co-treated with Deoxycholic Acid co-treated with Chenodeoxycholic Acid co-treated with Glycodeoxycholic Acid co-treated with Glycocholic Acid co-treated with Acetaminophen] results in increased expression of TNFRSF9 mRNA (PMID 33819548)
- [Glycochenodeoxycholic Acid co-treated with Deoxycholic Acid co-treated with Chenodeoxycholic Acid co-treated with Glycodeoxycholic Acid co-treated with Glycocholic Acid co-treated with Tartrazine] results in increased expression of TNFRSF9 mRNA (PMID 33819548)
- [Glycochenodeoxycholic Acid co-treated with Deoxycholic Acid co-treated with Chenodeoxycholic Acid co-treated with Glycodeoxycholic Acid co-treated with Glycocholic Acid co-treated with Triclosan] results in increased expression of TNFRSF9 mRNA (PMID 33819548)
- [Glycochenodeoxycholic Acid co-treated with Deoxycholic Acid co-treated with Chenodeoxycholic Acid co-treated with Glycodeoxycholic Acid co-treated with Glycocholic Acid co-treated with 6-hydroxy-5-((p- sulfophenyl)azo)-2-naphthalenesulfonic acid disodium salt] results in decreased expression of TNFSF10 mRNA (PMID 33819548)
- [Glycochenodeoxycholic Acid co-treated with Deoxycholic Acid co-treated with Chenodeoxycholic Acid co-treated with Glycodeoxycholic Acid co-treated with Glycocholic Acid co-treated with Acetaminophen] results in decreased expression of TNFSF10 mRNA (PMID 33819548)
- [Glycochenodeoxycholic Acid co-treated with Deoxycholic Acid co-treated with Chenodeoxycholic Acid co-treated with Glycodeoxycholic Acid co-treated with Glycocholic Acid co-treated with Atazanavir Sulfate] results in decreased expression of TNFSF10 mRNA (PMID 33819548)
- [Glycochenodeoxycholic Acid co-treated with Deoxycholic Acid co-treated with Chenodeoxycholic Acid co-treated with Glycodeoxycholic Acid co-treated with Glycocholic Acid co-treated with Cyclosporine] results in decreased expression of TNFSF10 mRNA (PMID 33819548)
- [Glycochenodeoxycholic Acid co-treated with Deoxycholic Acid co-treated with Chenodeoxycholic Acid co-treated with Glycodeoxycholic Acid co-treated with Glycocholic Acid co-treated with nefazodone] results in decreased expression of TNFSF10 mRNA (PMID 33819548)
- [Glycochenodeoxycholic Acid co-treated with Deoxycholic Acid co-treated with Chenodeoxycholic Acid co-treated with Glycodeoxycholic Acid co-treated with Glycocholic Acid co-treated with Tartrazine] results in decreased expression of TNFSF10 mRNA (PMID 33819548)
- [6-hydroxy-5-((p- sulfophenyl)azo)-2-naphthalenesulfonic acid disodium salt co-treated with Glycochenodeoxycholic Acid co-treated with Deoxycholic Acid co-treated with Chenodeoxycholic Acid co-treated with Glycodeoxycholic Acid co-treated with Glycocholic Acid] results in increased expression of TNFSF11 mRNA (PMID 34589561)
- [Glycochenodeoxycholic Acid co-treated with Deoxycholic Acid co-treated with Chenodeoxycholic Acid co-treated with Glycodeoxycholic Acid co-treated with Glycocholic Acid co-treated with 6-hydroxy-5-((p- sulfophenyl)azo)-2-naphthalenesulfonic acid disodium salt] results in increased expression of TNFSF11 mRNA (PMID 33819548)
- [Glycochenodeoxycholic Acid co-treated with Deoxycholic Acid co-treated with Chenodeoxycholic Acid co-treated with Glycodeoxycholic Acid co-treated with Glycocholic Acid co-treated with Acetaminophen] results in decreased expression of TNFSF11 mRNA (PMID 33819548)
- [Glycochenodeoxycholic Acid co-treated with Deoxycholic Acid co-treated with Chenodeoxycholic Acid co-treated with Glycodeoxycholic Acid co-treated with Glycocholic Acid co-treated with Atazanavir Sulfate] results in increased expression of TNFSF11 mRNA (PMID 33819548)
- [Glycochenodeoxycholic Acid co-treated with Deoxycholic Acid co-treated with Chenodeoxycholic Acid co-treated with Glycodeoxycholic Acid co-treated with Glycocholic Acid co-treated with nefazodone] results in increased expression of TNFSF11 mRNA (PMID 33819548)
- [Glycochenodeoxycholic Acid co-treated with Deoxycholic Acid co-treated with Chenodeoxycholic Acid co-treated with Glycodeoxycholic Acid co-treated with Glycocholic Acid co-treated with Tartrazine] results in increased expression of TNFSF11 mRNA (PMID 33819548)
- [Glycochenodeoxycholic Acid co-treated with Deoxycholic Acid co-treated with Chenodeoxycholic Acid co-treated with Glycodeoxycholic Acid co-treated with Glycocholic Acid] results in increased expression of TPM1 mRNA (PMID 34589561)
- [6-hydroxy-5-((p- sulfophenyl)azo)-2-naphthalenesulfonic acid disodium salt co-treated with Glycochenodeoxycholic Acid co-treated with Deoxycholic Acid co-treated with Chenodeoxycholic Acid co-treated with Glycodeoxycholic Acid co-treated with Glycocholic Acid] results in increased expression of TSGA10 mRNA (PMID 34589561)
- [Acetaminophen co-treated with Glycochenodeoxycholic Acid co-treated with Deoxycholic Acid co-treated with Chenodeoxycholic Acid co-treated with Glycodeoxycholic Acid co-treated with Glycocholic Acid] results in increased expression of TSLP mRNA (PMID 34589561)
- [6-hydroxy-5-((p- sulfophenyl)azo)-2-naphthalenesulfonic acid disodium salt co-treated with Glycochenodeoxycholic Acid co-treated with Deoxycholic Acid co-treated with Chenodeoxycholic Acid co-treated with Glycodeoxycholic Acid co-treated with Glycocholic Acid] results in increased expression of TUBA1A mRNA (PMID 34589561)
- [Glycochenodeoxycholic Acid co-treated with Deoxycholic Acid co-treated with Chenodeoxycholic Acid co-treated with Glycodeoxycholic Acid co-treated with Glycocholic Acid co-treated with Cyclosporine] results in increased expression of UBA5 mRNA (PMID 33819548)
- [Glycochenodeoxycholic Acid co-treated with Deoxycholic Acid co-treated with Chenodeoxycholic Acid co-treated with Glycodeoxycholic Acid co-treated with Glycocholic Acid co-treated with nefazodone] results in increased expression of UBA5 mRNA (PMID 33819548)
- [Glycochenodeoxycholic Acid co-treated with Deoxycholic Acid co-treated with Chenodeoxycholic Acid co-treated with Glycodeoxycholic Acid co-treated with Glycocholic Acid] results in increased expression of UBA5 mRNA (PMID 33819548)
- [Cyclosporine co-treated with Glycochenodeoxycholic Acid co-treated with Deoxycholic Acid co-treated with Chenodeoxycholic Acid co-treated with Glycodeoxycholic Acid co-treated with Glycocholic Acid] results in increased expression of UBE2K mRNA (PMID 32152650)
- [Glycochenodeoxycholic Acid co-treated with Deoxycholic Acid co-treated with Chenodeoxycholic Acid co-treated with Glycodeoxycholic Acid co-treated with Glycocholic Acid co-treated with Acetaminophen] results in decreased expression of UGP2 mRNA (PMID 33819548)
- [Glycochenodeoxycholic Acid co-treated with Deoxycholic Acid co-treated with Chenodeoxycholic Acid co-treated with Glycodeoxycholic Acid co-treated with Glycocholic Acid co-treated with Cyclosporine] results in decreased expression of UGP2 mRNA (PMID 33819548)
- [Glycochenodeoxycholic Acid co-treated with Deoxycholic Acid co-treated with Chenodeoxycholic Acid co-treated with Glycodeoxycholic Acid co-treated with Glycocholic Acid] results in decreased expression of UGT1A1 mRNA (PMID 33819548)
- [Acetaminophen co-treated with Glycochenodeoxycholic Acid co-treated with Deoxycholic Acid co-treated with Chenodeoxycholic Acid co-treated with Glycodeoxycholic Acid co-treated with Glycocholic Acid] results in decreased expression of UGT2A3 mRNA (PMID 34589561)
- [Acetaminophen co-treated with Glycochenodeoxycholic Acid co-treated with Deoxycholic Acid co-treated with Chenodeoxycholic Acid co-treated with Glycodeoxycholic Acid co-treated with Glycocholic Acid] results in decreased expression of UGT2B15 mRNA (PMID 34589561)
- [Glycochenodeoxycholic Acid co-treated with Deoxycholic Acid co-treated with Chenodeoxycholic Acid co-treated with Glycodeoxycholic Acid co-treated with Glycocholic Acid co-treated with Acetaminophen] results in decreased expression of UGT2B15 mRNA (PMID 33819548)
- [Glycochenodeoxycholic Acid co-treated with Deoxycholic Acid co-treated with Chenodeoxycholic Acid co-treated with Glycodeoxycholic Acid co-treated with Glycocholic Acid co-treated with Atazanavir Sulfate] results in decreased expression of UGT2B15 mRNA (PMID 33819548)
- [Glycochenodeoxycholic Acid co-treated with Deoxycholic Acid co-treated with Chenodeoxycholic Acid co-treated with Glycodeoxycholic Acid co-treated with Glycocholic Acid co-treated with Cyclosporine] results in decreased expression of UGT2B15 mRNA (PMID 33819548)
- [Glycochenodeoxycholic Acid co-treated with Deoxycholic Acid co-treated with Chenodeoxycholic Acid co-treated with Glycodeoxycholic Acid co-treated with Glycocholic Acid co-treated with nefazodone] results in decreased expression of UGT2B15 mRNA (PMID 33819548)
- [Acetaminophen co-treated with Glycochenodeoxycholic Acid co-treated with Deoxycholic Acid co-treated with Chenodeoxycholic Acid co-treated with Glycodeoxycholic Acid co-treated with Glycocholic Acid] results in decreased expression of UGT2B4 mRNA (PMID 34589561)
- [Atazanavir Sulfate co-treated with Glycochenodeoxycholic Acid co-treated with Deoxycholic Acid co-treated with Chenodeoxycholic Acid co-treated with Glycodeoxycholic Acid co-treated with Glycocholic Acid] results in decreased expression of UGT2B4 mRNA (PMID 32152650)
- [Cyclosporine co-treated with Glycochenodeoxycholic Acid co-treated with Deoxycholic Acid co-treated with Chenodeoxycholic Acid co-treated with Glycodeoxycholic Acid co-treated with Glycocholic Acid] results in decreased expression of UGT2B4 mRNA (PMID 32152650)
- [Glycochenodeoxycholic Acid co-treated with Deoxycholic Acid co-treated with Chenodeoxycholic Acid co-treated with Glycodeoxycholic Acid co-treated with Glycocholic Acid co-treated with Acetaminophen] results in decreased expression of UGT2B4 mRNA (PMID 33819548)
- [Glycochenodeoxycholic Acid co-treated with Deoxycholic Acid co-treated with Chenodeoxycholic Acid co-treated with Glycodeoxycholic Acid co-treated with Glycocholic Acid co-treated with Tartrazine] results in decreased expression of UGT2B4 mRNA (PMID 33819548)
- [nefazodone co-treated with Glycochenodeoxycholic Acid co-treated with Deoxycholic Acid co-treated with Chenodeoxycholic Acid co-treated with Glycodeoxycholic Acid co-treated with Glycocholic Acid] results in decreased expression of UGT2B4 mRNA (PMID 32152650)
- [Acetaminophen co-treated with Glycochenodeoxycholic Acid co-treated with Deoxycholic Acid co-treated with Chenodeoxycholic Acid co-treated with Glycodeoxycholic Acid co-treated with Glycocholic Acid] results in increased expression of UNC5B mRNA (PMID 34589561)
- [Acetaminophen co-treated with Glycochenodeoxycholic Acid co-treated with Deoxycholic Acid co-treated with Chenodeoxycholic Acid co-treated with Glycodeoxycholic Acid co-treated with Glycocholic Acid] results in increased expression of UPP1 mRNA (PMID 34589561)
- [Cyclosporine co-treated with Glycochenodeoxycholic Acid co-treated with Deoxycholic Acid co-treated with Chenodeoxycholic Acid co-treated with Glycodeoxycholic Acid co-treated with Glycocholic Acid] results in increased expression of USP14 mRNA (PMID 32152650)
- [Cyclosporine co-treated with Glycochenodeoxycholic Acid co-treated with Deoxycholic Acid co-treated with Chenodeoxycholic Acid co-treated with Glycodeoxycholic Acid co-treated with Glycocholic Acid] results in increased expression of VCP mRNA (PMID 32152650)
- [Acetaminophen co-treated with Glycochenodeoxycholic Acid co-treated with Deoxycholic Acid co-treated with Chenodeoxycholic Acid co-treated with Glycodeoxycholic Acid co-treated with Glycocholic Acid] results in decreased expression of VNN1 mRNA (PMID 34589561)
- [Glycochenodeoxycholic Acid co-treated with Deoxycholic Acid co-treated with Chenodeoxycholic Acid co-treated with Glycodeoxycholic Acid co-treated with Glycocholic Acid] results in decreased expression of VNN1 mRNA (PMID 34589561)
- [6-hydroxy-5-((p- sulfophenyl)azo)-2-naphthalenesulfonic acid disodium salt co-treated with Glycochenodeoxycholic Acid co-treated with Deoxycholic Acid co-treated with Chenodeoxycholic Acid co-treated with Glycodeoxycholic Acid co-treated with Glycocholic Acid] results in increased expression of WDR78 mRNA (PMID 34589561)
- [Tartrazine co-treated with Glycochenodeoxycholic Acid co-treated with Deoxycholic Acid co-treated with Chenodeoxycholic Acid co-treated with Glycodeoxycholic Acid co-treated with Glycocholic Acid] results in increased expression of WFDC21P mRNA (PMID 34589561)
- [Triclosan co-treated with Glycochenodeoxycholic Acid co-treated with Deoxycholic Acid co-treated with Chenodeoxycholic Acid co-treated with Glycodeoxycholic Acid co-treated with Glycocholic Acid] results in increased expression of XAF1 mRNA (PMID 34589561)
- [Tartrazine co-treated with Glycochenodeoxycholic Acid co-treated with Deoxycholic Acid co-treated with Chenodeoxycholic Acid co-treated with Glycodeoxycholic Acid co-treated with Glycocholic Acid] results in increased expression of ZC3H12A mRNA (PMID 34589561)

Effects on cell and tissue processes:
- [Methotrexate affects amino acid metabolic process] which results in decreased abundance of Glycocholic Acid, in Lymphocytes, Cell Line, Tumor (PMID 36531023)
- [deoxynivalenol affects bile acid and bile salt transport] which results in decreased transport of Glycocholic Acid, in Caco-2 Cells (PMID 35224661)
- [perfluorooctanoic acid affects bile acid biosynthetic process] which results in increased abundance of and affects the secretion of Glycocholic Acid, in Liver, Cell Line, Tumor (PMID 32253466)
- [Amoxicillin-Potassium Clavulanate Combination affects bile acid metabolic process] which results in increased abundance of Glycocholic Acid, in Serum (PMID 34767876)
- Atazanavir Sulfate affects the reaction [[[Glycochenodeoxycholic Acid co-treated with Deoxycholic Acid co-treated with Chenodeoxycholic Acid co-treated with Glycodeoxycholic Acid co-treated with Glycocholic Acid] affects bile acid metabolic process] which affects the abundance of Chenodeoxycholic Acid], in Hepatocytes, Cell Line (PMID 32152650)
- Atazanavir Sulfate affects the reaction [[[Glycochenodeoxycholic Acid co-treated with Deoxycholic Acid co-treated with Chenodeoxycholic Acid co-treated with Glycodeoxycholic Acid co-treated with Glycocholic Acid] affects bile acid metabolic process] which affects the abundance of Glycochenodeoxycholic Acid], in Hepatocytes, Cell Line (PMID 32152650)
- Atazanavir Sulfate affects the reaction [[[Glycochenodeoxycholic Acid co-treated with Deoxycholic Acid co-treated with Chenodeoxycholic Acid co-treated with Glycodeoxycholic Acid co-treated with Glycocholic Acid] affects bile acid metabolic process] which affects the abundance of Glycodeoxycholic Acid], in Hepatocytes, Cell Line (PMID 32152650)
- [Clavulanic Acid results in decreased bile acid metabolic process] which results in decreased abundance of Glycocholic Acid, in Hepatocytes, Cells, Cultured (PMID 34767876)
- Cyclosporine affects the reaction [[[Glycochenodeoxycholic Acid co-treated with Deoxycholic Acid co-treated with Chenodeoxycholic Acid co-treated with Glycodeoxycholic Acid co-treated with Glycocholic Acid] affects bile acid metabolic process] which affects the abundance of Chenodeoxycholic Acid], in Hepatocytes, Cell Line (PMID 32152650)
- Cyclosporine affects the reaction [[[Glycochenodeoxycholic Acid co-treated with Deoxycholic Acid co-treated with Chenodeoxycholic Acid co-treated with Glycodeoxycholic Acid co-treated with Glycocholic Acid] affects bile acid metabolic process] which affects the abundance of Deoxycholic Acid], in Hepatocytes, Cell Line (PMID 32152650)
- Cyclosporine affects the reaction [[[Glycochenodeoxycholic Acid co-treated with Deoxycholic Acid co-treated with Chenodeoxycholic Acid co-treated with Glycodeoxycholic Acid co-treated with Glycocholic Acid] affects bile acid metabolic process] which affects the abundance of Glycochenodeoxycholic Acid], in Hepatocytes, Cell Line (PMID 32152650)
- Cyclosporine affects the reaction [[[Glycochenodeoxycholic Acid co-treated with Deoxycholic Acid co-treated with Chenodeoxycholic Acid co-treated with Glycodeoxycholic Acid co-treated with Glycocholic Acid] affects bile acid metabolic process] which affects the abundance of Glycodeoxycholic Acid], in Hepatocytes, Cell Line (PMID 32152650)
- [Ethanol affects bile acid metabolic process] which results in increased abundance of Glycocholic Acid, in Hepatocytes, Cell Line, Tumor (PMID 35149083)
- [Glycochenodeoxycholic Acid co-treated with Deoxycholic Acid co-treated with Chenodeoxycholic Acid co-treated with Glycodeoxycholic Acid co-treated with Glycocholic Acid] affects bile acid metabolic process, in Hepatocytes, Cell Line (PMID 32152650)
- [[Glycochenodeoxycholic Acid co-treated with Deoxycholic Acid co-treated with Chenodeoxycholic Acid co-treated with Glycodeoxycholic Acid co-treated with Glycocholic Acid] affects bile acid metabolic process] which affects the abundance of Chenodeoxycholic Acid, in Hepatocytes, Cell Line (PMID 32152650)
- [[Glycochenodeoxycholic Acid co-treated with Deoxycholic Acid co-treated with Chenodeoxycholic Acid co-treated with Glycodeoxycholic Acid co-treated with Glycocholic Acid] affects bile acid metabolic process] which affects the abundance of Deoxycholic Acid, in Hepatocytes, Cell Line (PMID 32152650)
- [[Glycochenodeoxycholic Acid co-treated with Deoxycholic Acid co-treated with Chenodeoxycholic Acid co-treated with Glycodeoxycholic Acid co-treated with Glycocholic Acid] affects bile acid metabolic process] which affects the abundance of Glycochenodeoxycholic Acid, in Hepatocytes, Cell Line (PMID 32152650)
- [[Glycochenodeoxycholic Acid co-treated with Deoxycholic Acid co-treated with Chenodeoxycholic Acid co-treated with Glycodeoxycholic Acid co-treated with Glycocholic Acid] affects bile acid metabolic process] which affects the abundance of Glycodeoxycholic Acid, in Hepatocytes, Cell Line (PMID 32152650)
- nefazodone affects the reaction [[[Glycochenodeoxycholic Acid co-treated with Deoxycholic Acid co-treated with Chenodeoxycholic Acid co-treated with Glycodeoxycholic Acid co-treated with Glycocholic Acid] affects bile acid metabolic process] which affects the abundance of Chenodeoxycholic Acid], in Hepatocytes, Cell Line (PMID 32152650)
- nefazodone affects the reaction [[[Glycochenodeoxycholic Acid co-treated with Deoxycholic Acid co-treated with Chenodeoxycholic Acid co-treated with Glycodeoxycholic Acid co-treated with Glycocholic Acid] affects bile acid metabolic process] which affects the abundance of Deoxycholic Acid], in Hepatocytes, Cell Line (PMID 32152650)
- nefazodone affects the reaction [[[Glycochenodeoxycholic Acid co-treated with Deoxycholic Acid co-treated with Chenodeoxycholic Acid co-treated with Glycodeoxycholic Acid co-treated with Glycocholic Acid] affects bile acid metabolic process] which affects the abundance of Glycochenodeoxycholic Acid], in Hepatocytes, Cell Line (PMID 32152650)
- nefazodone affects the reaction [[[Glycochenodeoxycholic Acid co-treated with Deoxycholic Acid co-treated with Chenodeoxycholic Acid co-treated with Glycodeoxycholic Acid co-treated with Glycocholic Acid] affects bile acid metabolic process] which affects the abundance of Glycodeoxycholic Acid], in Hepatocytes, Cell Line (PMID 32152650)
- [Tobramycin affects cellular response to bile acid] results in decreased transport of [Taurocholic Acid co-treated with Taurochenodeoxycholic Acid co-treated with Glycocholic Acid co-treated with Glycochenodeoxycholic Acid], in Caco-2 Cells (PMID 36889625)
- [Tobramycin affects cellular response to bile acid] which results in decreased transport of Glycocholic Acid, in Caco-2 Cells (PMID 36889625)
- [[Bile Acids and Salts co-treated with Isoniazid] results in increased import across plasma membrane] which results in increased uptake of Glycocholic Acid, in Hepatocytes, Cell Line, Tumor (PMID 32673658)
- [sodium arsenite affects lipid metabolic process] which results in increased abundance of Glycocholic Acid, in Hep G2 Cells (PMID 38734222)
- Curcumin analog inhibits the reaction [[Sodium Cholate co-treated with Deoxycholic Acid co-treated with Glycocholic Acid co-treated with Taurocholic Acid] results in decreased superoxide dismutase activity], in Esophagus, Cell Line (PMID 22316666)
- manganese(III)-tetrakis(4-benzoic acid)porphyrin inhibits the reaction [[Sodium Cholate co-treated with Deoxycholic Acid co-treated with Glycocholic Acid co-treated with Taurocholic Acid] results in decreased superoxide dismutase activity], in Esophagus, Cell Line (PMID 22316666)
- Plant Extracts inhibits the reaction [[Sodium Cholate co-treated with Deoxycholic Acid co-treated with Glycocholic Acid co-treated with Taurocholic Acid] results in decreased superoxide dismutase activity], in Esophagus, Cell Line (PMID 22316666)
- Plant Extracts inhibits the reaction [[Sodium Cholate co-treated with Deoxycholic Acid co-treated with Glycocholic Acid co-treated with Taurocholic Acid] results in decreased superoxide dismutase activity], in Epithelial Cells, Cell Line (PMID 22316666)
- [Sodium Cholate co-treated with Deoxycholic Acid co-treated with Glycocholic Acid co-treated with Taurocholic Acid] results in decreased superoxide dismutase activity, in Esophagus, Cell Line (PMID 22316666)
- [Sodium Cholate co-treated with Deoxycholic Acid co-treated with Glycocholic Acid co-treated with Taurocholic Acid] results in decreased superoxide dismutase activity, in Epithelial Cells, Cell Line (PMID 22316666)
